PrpR - Alteromonadales
Alteromonadales, RegPrecise 3

Biological process: Methylcitrate utilization
Effector: 2-methylcitrate
Regulator family: GntR/Others
Regulator type: Transcription factor
Regulation mode: repressor
Genomes: Pseudoalteromonas tunicata D2 (5 genes); Alteromonadales bacterium TW-7 (5 genes); Colwellia psychrerythraea 34H (6 genes); Idiomarina loihiensis L2TR (5 genes); Idiomarina baltica OS145 (5 genes); Pseudoalteromonas haloplanktis TAC125 (5 genes); Glaciecola sp. HTCC2999 (5 genes); Alteromonas macleodii 'Deep ecotype' (2 genes); Pseudoalteromonas atlantica T6c (5 genes)
Most common sites: ATTGTCGACAAT, AGTGTCGACAAT, GTTGTCGACAAT, ATTGTCAACATA, ATTGTCGACAAA, GCTGTCGACACT

Regulated gene orthologs, most conserved first:
- prpR (Propionate catabolism transcriptional regulator, GntR family): 9 of 9 genomes (PTD2_20517, ATW7_14131, CPS_2823, IL1428, OS145_00715, PSHAa1776, GHTCC_010100001200, MADE_03369, Patl_1418)
- prpB (Methylisocitrate lyase (EC 4.1.3.30)): 9 of 9 genomes (PTD2_20512, ATW7_14126, CPS_2822, IL1427, OS145_00710, PSHAa1775, GHTCC_010100001195, MADE_03370, Patl_1419)
- prpC (2-methylcitrate synthase (EC 2.3.3.5)): 8 of 9 genomes (PTD2_20507, ATW7_14121, CPS_2821, IL1426, OS145_00705, PSHAa1774, GHTCC_010100001190, Patl_1420)
- acnD (Aconitate hydratase, predicted 2-methylcitrate dehydratase FeS dependent (EC 4.2.1.79)): 7 of 9 genomes (PTD2_20502, ATW7_14116, IL1425, OS145_00700, PSHAa1773, GHTCC_010100001185, Patl_1421)
- prpF (Aconitase accessory protein PrpF): 7 of 9 genomes (PTD2_20497, ATW7_14111, IL1424, OS145_00695, PSHAa1772, GHTCC_010100001180, Patl_1422)
- MADE_03684 (putative membrane protein): 1 of 9 genomes (CPS_2159)
- acnB (Aconitate hydratase 2 (EC 4.2.1.3)): 1 of 9 genomes (CPS_4800)
- prpE (Propionyl CoA synthase): 1 of 9 genomes (CPS_0917)
